Chloroaromatic Compound Degradation

ModelSEED biochemistry holds 153 reactions in this class.

Broader classes: Chlorinated Compound Degradation; Aromatic Compound Degradation; Degradation/Utilization/Assimilation

Narrower classes: 3 Chlorotoluene Degradation; 3-Chlorobenzoate Degradation; 3-Chlorocatechol Degradation; Chlorobenzene Degradation; Chlorobenzoate Degradation; Chlorocatechol Degradation; Chlorotoluene Degradation; Dichlorotoluene Degradation

Pathways whose reactions all fall in this class (35):
- 1,2,4,5-tetrachlorobenzene degradation (2 reactions)
- 1,2,4-trichlorobenzene degradation (2 reactions)
- 1,2-dichlorobenzene degradation (2 reactions)
- 1,3-dichlorobenzene degradation (2 reactions)
- 1,4-dichlorobenzene degradation (12 reactions)
- 2,4,5-trichlorophenoxyacetate degradation (11 reactions)
- 2,4,6-trichlorophenol degradation (11 reactions)
- 2,4-dichlorophenoxyacetate degradation (2 reactions)
- 2,4-dichlorotoluene degradation (10 reactions)
- 2,5-dichlorotoluene degradation (8 reactions)
- 2-chlorobenzoate degradation (1 reactions)
- 3,4,6-trichlorocatechol degradation (14 reactions)
- 3,4-dichlorobenzoate degradation (4 reactions)
- 3,4-dichlorotoluene degradation (7 reactions)
- 3,5,6-trichloro-2-pyridinol degradation (2 reactions)
- 3,5-dichlorocatechol degradation (12 reactions)
- 3-chlorobenzoate degradation I (via chlorocatechol) (4 reactions)
- 3-chlorobenzoate degradation II (via protocatechuate) (7 reactions)
- 3-chlorobenzoate degradation III (via gentisate) (2 reactions)
- 3-chlorocatechol degradation I (ortho) (7 reactions)
- 3-chlorocatechol degradation II (ortho) (7 reactions)
- 3-chlorocatechol degradation III (meta pathway) (7 reactions)
- 3-chlorotoluene degradation I (2 reactions)
- 3-chlorotoluene degradation II (4 reactions)
- 4,5-dichlorocatechol degradation (11 reactions)
- 4-chloro-2-methylphenoxyacetate degradation (2 reactions)
- 4-chlorobenzoate degradation (4 reactions)
- 4-chlorocatechol degradation (8 reactions)
- 5-chloro-3-methyl-catechol degradation (5 reactions)
- butachlor degradation (6 reactions)
- chlorinated phenols degradation (4 reactions)
- chlorobenzene degradation (2 reactions)
- chlorosalicylate degradation (9 reactions)
- chlorzoxazone degradation (2 reactions)
- linuron degradation (2 reactions)